# AOC2, allene oxide cyclase 2 (Arabidopsis thaliana)

Lipid-related gene in the LIPID MAPS Proteome Database (LMP009814). Gene ID 822168. UniProt Q9LS02.

Synonyms: allene oxide cyclase 2; AOC2
Alternate names: allene oxide cyclase 2
EC Number: 5.3.99.6
Summary: Encodes allene oxide cyclase. One of four genes in Arabidopsis that encode this enzyme, which catalyzes an essential step in jasmonic acid biosynthesis. Gene expression is induced during senescence, a process that involves jasmonic acid signalling pathway. Note: Nomenclature for Arabidopsis allene oxide cyclase 2 (AOC2, AT3G25770) gene is based on Stenzel et al. 2003 Plant Molecular Biology 51:895-911. AOC2 (AT3G25770) is also referred to as AOC3 in He et al. 2002 Plant Physiology, 128:876-884.
Catalytic Activity: (9Z)-(13S)-12,13-epoxyoctadeca-9,11,15- trienoate = (15Z)-12-oxophyto-10,15-dienoate.
Function: Involved in the production of 12-oxo-phytodienoic acid (OPDA), a precursor of jasmonic acid.
Induction: High local and systemic induction by wounding. {ECO:0000269 PubMed:12777050}.
Similarity: Belongs to the allene oxide cyclase family. {ECO:0000305}.
Subcellular Location: Plastid, chloroplast {ECO:0000269 PubMed:12777050}.
Tissue Specificity: Highly expressed in fully developed leaves. {ECO:0000269 PubMed:12777050}.
KEGG pathways: Metabolic pathways; alpha-Linolenic acid metabolism
BioCyc pathways: jasmonic acid biosynthesis
GO function: allene-oxide cyclase activity (IDA)
GO process: jasmonic acid biosynthetic process (TAS); response to cold (IEP)
GO component: chloroplast (IDA); chloroplast envelope (IDA); chloroplast stroma (IDA); chloroplast thylakoid membrane (IDA); stromule (IDA)
Domains: Allene oxide cyclase